a ribonucleotidyl-ribonucleotide-RNA (cpd43161) in ModelSEED biochemistry

Formed in:
- GTP + a 3'-end 3'-phospho-ribonucleotide-RNA + a 5'-end dephospho-ribonucleoside-RNA <=> PPi + GMP + a ribonucleotidyl-ribonucleotide-RNA (rxn56458)
- H2O + GTP + a 3'-end 2',3'-cyclophospho-ribonucleotide-RNA + a 5'-end dephospho-ribonucleoside-RNA <=> PPi + H+ + GMP + a ribonucleotidyl-ribonucleotide-RNA (rxn56459)
- a 5'-end dephospho-ribonucleoside-RNA + a 3'-terminal ribonucleotide 3'-(5'-diphosphoguanosine)-RNA <=> H+ + GMP + a ribonucleotidyl-ribonucleotide-RNA (rxn56462)
Consumed in:
- a ribonucleotidyl-ribonucleotide-RNA <=> a 3'-end 2',3'-cyclophospho-ribonucleotide-RNA + a 5'-end dephospho-ribonucleoside-RNA (rxn56398)
- H2O + a ribonucleotidyl-ribonucleotide-RNA <=> H+ + a 3'-end 3'-phospho-ribonucleotide-RNA + a 5'-end dephospho-ribonucleoside-RNA (rxn56452)
- H2O + a ribonucleotidyl-ribonucleotide-RNA <=> H+ + a 5'-end (5'-phospho)-ribonucleoside-RNA + a 3'-end ribonucleotide-RNA (rxn56463)